# ITGA6-ITGB1-CD151 complex

Organism: Homo sapiens
Source: CORUM
Purification: coimmunoprecipitation
Reference: PMID 11884516

The YXXphi motif-mediated internalization of CD151 promotes integrin-dependent cell migration by modulating the endocytosis and/or vesicular trafficking of its associated integrins (PMID:17716972).

Subunits (3):
- CD151 (CD151 molecule (Raph blood group)): CD151 antigen
- ITGA6 (integrin subunit alpha 6): Integrin alpha-6
- ITGB1 (integrin subunit beta 1): Integrin beta-1

Synonyms: integrin complex
Functions: cell migration
